OptFlux repository model iMA871: Rhamnose metabolism
Organism: an organism that the file does not name
3 reactions.

- L-Rhamnose_C6H12O5 ⇌ L-rhamnulose_C6H12O5 in the cytoplasm. L-Rhamnose isomerase (EC 5.3.1.14), no gene assigned.
- L-rhamnulose_C6H12O5 + ATP_C10H16N5O13P3 ⇌ L-rhamnulose 1-phosphate_C6H13O8P + ADP_C10H15N5O10P2 in the cytoplasm. L-Rhamnulose kinase (EC 2.7.1.5), no gene assigned.
- L-rhamnulose 1-phosphate_C6H13O8P ⇌ D-Lactaldehyde + Glycerone phosphate_C3H7O6P in the cytoplasm. Rhamnulose phosphate aldolase (EC 4.1.2.19), no gene assigned.